MNXR165260: reaction in the MetaNetX namespace

Reaction: UDP (MNXM1102128) + H(+) (MNXM1) + alpha-D-Gal-(1->3)-alpha-L-Fuc-(1->4)-2/3-O-Ac-alpha-L-Fuc-(1->3)-alpha-D-Glc-PP-Und (MNXM819624) = UDP-alpha-D-galactose (MNXM1104754) + alpha-L-Fuc-(1->4)-2/3-O-Ac-alpha-L-Fuc-(1->3)-alpha-D-Glc-PP-Und (MNXM819623)
Mass and charge balanced.
Compounds:
- UDP (MNXM1102128; chebi:58223), C9H11N2O12P2, charge -3, SMILES O=C1C=CN([C@@H]2O[C@H](COP(=O)([O-])OP(=O)([O-])[O-])[C@@H](O)[C@H]2O)C(=O)N1
- H(+) (MNXM1; mnx:PROTON), H, charge 1, SMILES [H+]
- alpha-D-Gal-(1->3)-alpha-L-Fuc-(1->4)-2/3-O-Ac-alpha-L-Fuc-(1->3)-alpha-D-Glc-PP-Und (MNXM819624; metacycM:CPD0-2665), C81H132O26P2, charge -2, SMILES C/C=C(/C)CC/C=C(/C)CC/C=C(/C)CC/C=C(/C)CC/C=C(/C)CC/C=C(/C)CC/C=C(/C)CC/C=C(/C)CC/C=C(\C)CC/C=C(\C)CC/C=C(\C)COP(=O)([O-])OP(=O)([O-])O[C@H]1O[C@H](CO)[C@@H](O)[C@H](O[C@@H]2O[C@@H](C)[C@@H](O[C@@H]3O[C@@H](C)[C@@H](O)[C@@H](O[C@H]4O[C@H](CO)[C@H](O)[C@H](O)[C@H]4O)[C@@H]3O)[C@@H](O)[C@@H]2OC(C)=O)[C@H]1O
- UDP-alpha-D-galactose (MNXM1104754; chebi:66914), C15H22N2O17P2, charge -2, SMILES O=C1C=CN([C@@H]2O[C@H](COP(=O)([O-])OP(=O)([O-])O[C@H]3O[C@H](CO)[C@H](O)[C@H](O)[C@H]3O)[C@@H](O)[C@H]2O)C(=O)N1
- alpha-L-Fuc-(1->4)-2/3-O-Ac-alpha-L-Fuc-(1->3)-alpha-D-Glc-PP-Und (MNXM819623; metacycM:CPD0-2664), C75H122O21P2, charge -2, SMILES C/C=C(/C)CC/C=C(/C)CC/C=C(/C)CC/C=C(/C)CC/C=C(/C)CC/C=C(/C)CC/C=C(/C)CC/C=C(/C)CC/C=C(\C)CC/C=C(\C)CC/C=C(\C)COP(=O)([O-])OP(=O)([O-])O[C@H]1O[C@H](CO)[C@@H](O)[C@H](O[C@@H]2O[C@@H](C)[C@@H](O[C@@H]3O[C@@H](C)[C@@H](O)[C@@H](O)[C@@H]3O)[C@@H](O)[C@@H]2OC(C)=O)[C@H]1O
EC numbers: 2.4.1

The same reaction in each source database:
- MetaCyc RXN0-7344: UDP-alpha-D-galactose + alpha-L-Fuc-(1->4)-2/3-O-Ac-alpha-L-Fuc-(1->3)-alpha-D-Glc-PP-Und => alpha-D-Gal-(1->3)-alpha-L-Fuc-(1->4)-2/3-O-Ac-alpha-L-Fuc-(1->3)-alpha-D-Glc-PP-Und + UDP + H+
